Organism: Homo sapiens
Source: HPA subcellular, main location

Members (2):
IFT70A, IFT70B

Category: Basal body;Centrosome;Primary cilium